L-propargylglycine (cpd38418) in ModelSEED biochemistry

formula C5H7NO2, charge 0; SMILES C#CC[C@H]([NH3+])C(=O)[O-]; InChIKey DGYHPLMPMRKMPD-BYPYZUCNSA-N

Synonyms: (2S)-2-aminopent-4-ynoate

ChEBI 143285

Formed in:
- L-2-Amino-4-chloropent-4-enoate => H+ + Cl- + L-propargylglycine (rxn54754)
Consumed in:
- ATP + L-Glutamate + L-propargylglycine <=> ADP + Phosphate + H+ + L-gamma-glutamyl-L-propargylglycine (rxn54755)